OptFlux repository model Arabidopsis_core_model: sucrose degradation
Organism: Arabidopsis thaliana
3 reactions and 10 genes.

- Uridine diphosphate + Sucrose ⇌ UDP-Glucose + Fructose in the cytosol. Suc synthase (EC 2.4.1.13), encoded by 4*(SUS1 or SUS2 or SUS4).
- ATP + Fructose → ADP + H+, proton + Fructose 6-phosphate in the cytosol. Fructokinase (EC 2.7.1.4), encoded by FLN1 or HXK2 or AT2G31390 or AT3G59480.
- H2O, water + Sucrose → Glucose + Fructose in the cytosol. Fructofuranosidase (EC 3.2.1.26), encoded by CINV1 or CINV2.

Genes: 4*, SUS1, SUS2, SUS4, CINV1, CINV2, FLN1, HXK2, AT2G31390, AT3G59480